Organism: Talaromyces stipitatus (strain ATCC 10500 / CBS 375.48 / QM 6759 / NRRL 1006) (Penicillium stipitatum)

Member: Probable E3 ubiquitin ligase complex SCF subunit sconB, gene sconB, UniProt B8M7Q5
  Function: Component of the SCF(sconB) E3 ubiquitin ligase complex involved in the regulation of sulfur metabolite repression, probably by mediating the inactivation or degradation of the metR transcription factor.
Member: E3 ubiquitin ligase complex SCF subunit sconC, gene sconC, UniProt B8MDP8
  Function: Essential component of the SCF (SKP1-CUL1-F-box protein) E3 ubiquitin ligase complexes, which mediate the ubiquitination and subsequent proteasomal degradation of target proteins. Controls sulfur metabolite repression, probably by mediating the inactivation or degradation of the metR transcription factor (By similarity).

Pathway: protein ubiquitination (protein modification) in Talaromyces stipitatus (strain ATCC 10500 / CBS 375.48 / QM 6759 / NRRL 1006) (Penicillium stipitatum).
